# precorrin-8X/cobalt-precorrin-8 methylmutase
KEGG ortholog K06042
Symbol: cobH-cbiC
EC: 5.4.99.61, 5.4.99.60

Reactions catalysed:
* Precorrin 8X <=> Hydrogenobyrinate (R05177)
* Cobalt-precorrin 8 <=> Cobyrinate (R05814)

Pathways:
* Porphyrin metabolism (map00860)
* Metabolic pathways (map01100)
* Biosynthesis of cofactors (map01240)

Modules:
* Cobalamin biosynthesis, anaerobic, uroporphyrinogen III => sirohydrochlorin => cobyrinate a,c-diamide (M00924)
* Cobalamin biosynthesis, aerobic, uroporphyrinogen III => precorrin 2 => cobyrinate a,c-diamide (M00925)

Functional classification:
* Enzymes > 5. Isomerases > 5.4  Intramolecular transferases > 5.4.99  Transferring other groups > 5.4.99.60  cobalt-precorrin-8 methylmutase
* Enzymes > 5. Isomerases > 5.4  Intramolecular transferases > 5.4.99  Transferring other groups > 5.4.99.61  precorrin-8X methylmutase

Genes in model organisms:
* Mycobacterium tuberculosis H37Rv: cobH
* Pseudomonas aeruginosa PAO1: cobH
* Synechocystis sp. PCC 6803: merR, cbiC, slr1467

Cross-references:
* COG: COG2082
* GO: 0016993 0043778

References:
* Roth JR et al. Characterization of the cobalamin (vitamin B12) biosynthetic genes of Salmonella typhimurium. J Bacteriol 175:3303-16 (1993) PMID:8501034
